# CSNK1E (casein kinase 1 epsilon)

Organism: Homo sapiens
Source: PhosphoSitePlus regulatory sites

Modified sites with a known effect (10):
- T44 phosphorylation: IKLECVKtKHPQLHI | domain Pkinase | function: enzymatic activity, induced | PMID 20507565
- S323 phosphorylation: RMGQLRGsATRALPP | function: enzymatic activity, inhibited | note: some subset of these 8 sites | PMID 10542239; 12223474
- T325 phosphorylation: GQLRGSAtRALPPGP | function: enzymatic activity, inhibited | note: some subset of these 8 sites | PMID 10542239; 12223474
- T334 phosphorylation: ALPPGPPtGATANRL | function: enzymatic activity, inhibited | note: some subset of these 8 sites | PMID 10542239; 12223474
- T337 phosphorylation: PGPPTGAtANRLRSA | function: enzymatic activity, inhibited | note: some subset of these 8 sites | PMID 10542239; 12223474
- S368 phosphorylation: NTSPRAIsRVDRERK | function: enzymatic activity, inhibited | note: some subset of these 8 sites | PMID 10542239; 12223474
- S389 phosphorylation: RGAPANVsSSDLTGR | function: protein degradation | process: transcription, altered | note: phaosphorylation induces degredation of mPer2 and expression of circadian clock genes. | PMID 17525164
- S405 phosphorylation: EVSRIPAsQTSVPFD | function: enzymatic activity, inhibited | note: some subset of these 8 sites | PMID 10542239; 12223474
- T407 phosphorylation: SRIPASQtSVPFDHL | function: enzymatic activity, inhibited | note: some subset of these 8 sites | PMID 10542239; 12223474
- S408 phosphorylation: RIPASQTsVPFDHLG | function: enzymatic activity, inhibited | note: some subset of these 8 sites | PMID 10542239; 12223474

Protein type: EC 2.7.11.1; KINASE; Kinase, protein; Protein kinase, CK1; Protein kinase, Ser/Thr (non-receptor)
UniProt: P49674
